Organism: Thermotoga maritima MSB8
Source: RegPrecise 3
Regulator type: RNA regulatory element
Size: 3 genes in 1 operons
Method: comparative genomics reconstruction; positions are relative to the first gene's start codon

Regulated operons:
- infC-rpmI-rplT. Element: AAAGCAAGTGGAGGC... at -213 (score 46). Genes: infC (TM1590): Translation initiation factor 3; rpmI (TM1591): LSU ribosomal protein L35p; rplT (TM1592): LSU ribosomal protein L20p.

Regulon: L20_leader regulon
Biological process: Ribosome biogenesis
Regulator family: RF00558
Regulog: L20_leader - Thermotogales
